A KEGG ortholog group

[Reactions catalysed]
  CTP + 3-Deoxy-D-manno-octulosonate <=> Diphosphate + CMP-3-deoxy-D-manno-octulosonate (R03351)
  CTP + 8-Amino-3,8-dideoxy-D-manno-octulosonate <=> Diphosphate + CMP-8-amino-3,8-dideoxy-beta-D-manno-octulosonate (R11396)

[Pathways]
  O-Antigen nucleotide sugar biosynthesis (map00541)
  Metabolic pathways (map01100)
  Biosynthesis of nucleotide sugars (map01250)

[Modules]
  CMP-KDO biosynthesis, ribulose-5P => CMP-KDO (M00063)

[Functional classification]
  KEGG Orthology (KO) > Brite Hierarchies > Protein families: metabolism > Lipopolysaccharide biosynthesis proteins
  Enzymes > 2. Transferases > 2.7  Transferring phosphorus-containing groups > 2.7.7  Nucleotidyltransferases > 2.7.7.38  3-deoxy-manno-octulosonate cytidylyltransferase
  Lipopolysaccharide biosynthesis proteins > Lipid A

The ortholog described above: 3-deoxy-manno-octulosonate cytidylyltransferase (CMP-KDO synthetase)
KEGG ortholog K00979
Symbol: kdsB
EC: 2.7.7.38

[Genes in model organisms]
  Arabidopsis thaliana (thale cress): CKS
  Escherichia coli K-12 MG1655: kdsB
  Oryza sativa japonica (Japanese rice): 4339603
  Pseudomonas aeruginosa PAO1: kdsB

[Cross-references]
  COG: COG1212
  GO: 0008690

[References]
  Goldman RC et al. Primary structure of CTP:CMP-3-deoxy-D-manno-octulosonate cytidylyltransferase (CMP-KDO synthetase) from Escherichia coli. J Biol Chem 261:15831-5 (1986) PMID:3023327
  Gattis SG et al. The origin of 8-amino-3,8-dideoxy-D-manno-octulosonic acid (Kdo8N) in the lipopolysaccharide of Shewanella oneidensis. J Biol Chem 288:9216-25 (2013) PMID:23413030 [EC:2.7.7.90]
  Kobayashi M et al. Characterization of Arabidopsis CTP:3-deoxy-D-manno-2-octulosonate cytidylyltransferase (CMP-KDO synthetase), the enzyme that activates KDO during rhamnogalacturonan II biosynthesis. Plant Cell Physiol 52:1832-43 (2011) doi:10.1093/pcp/pcr120
